# YidZ regulon

Organism: Escherichia coli K-12 MG1655
Source: RegulonDB 14.5
Regulator type: transcription factor
Targets: 4 genes (0 activated, 4 repressed, 0 both)
Site symmetry: inverted-repeat
Sequences: binding site in capitals, flanks in lower case

Regulated transcription units and genes:
- rof: rof, modulator of Rho-dependent transcription termination
    repressor, site ctgaggctgtCAGGGAAAAAGCAGCATACGCTGCGGCAAACttactggtga at -38.0 from the first gene; weak evidence (chip-exo evidence used in manual assertion; high-throughput rna-seq evidence). PMID 34428301
- rbsD: rbsD, D-ribose pyranase
    repressor, site tcgaggttgaTCACATTTCCGTAACGTCACGATGGTTTTCCCAACTCAGtcaggattaa at -69.0 from the first gene; weak evidence (chip-exo evidence used in manual assertion; high-throughput rna-seq evidence). PMID 34428301
- ppiC: ppiC, peptidyl-prolyl cis-trans isomerase C
    repressor, site agcatctgcgGATCATGCTAAAATCGCCGCCTGACAATTATTCACtcaaggcacg at -31.0 from the first gene; weak evidence (chip-exo evidence used in manual assertion; high-throughput rna-seq evidence). PMID 34428301
- malE: malE, maltose ABC transporter periplasmic binding protein
    repressor, site cctggcttttTTATGGGGGAGGAGGCGGGAGGATGAGAACacggcttctg at -247.5 from the first gene; weak evidence (chip-exo evidence used in manual assertion; high-throughput rna-seq evidence). PMID 34428301

Encoded by: yidZ
Also called: YidZ; LysR-type transcriptional regulator YidZ
Active forms: YidZ
